A biochemical reaction

## Equation
4-Oxocyclohexanecarboxylate + Oxygen <=> 4-Oxocyclohex-2-ene-1-carboxylate + Hydrogen peroxide

## Compounds
  Oxygen (C00007, O2)
  Hydrogen peroxide (C00027, H2O2)
  4-Oxocyclohexanecarboxylate (C03767, C7H10O3)
  4-Oxocyclohex-2-ene-1-carboxylate (C22887, C7H8O3)

## Substrate-product pairs
  4-Oxocyclohexanecarboxylate / 4-Oxocyclohex-2-ene-1-carboxylate (RC00921)

## Pathways
  Benzoate degradation (map00362)
  Microbial metabolism in diverse environments (map01120)

Name of this reaction: 4-oxocyclohexane-1-carboxylate:oxygen oxidoreductase (4-oxocyclohex-2-ene-1-carboxylate-forming)
KEGG reaction R13285

## Enzymes
  4-oxocyclohexanecarboxylate 2-dehydrogenase (EC 1.17.3.5)

## Orthologs
  4-oxocyclohexanecarboxylate 2-dehydrogenase (chcC1, K27500)

## References
  Yamamoto T et al. Identification and characterization of a chc gene cluster responsible for the aromatization pathway of cyclohexanecarboxylate degradation in Sinomonas cyclohexanicum ATCC 51369. J Biosci Bioeng 132:621-629 (2021) PMID:34583900
